SBML model, repository ICB-DCM/solverstudy: mellor1

Compartments: compartment (size 1000) GO:0005623

Species
- LA: symbol species_1; initial 6.7e-05; CHEBI:17351
- 13HOD-R(E,E): symbol species_10; initial 0; CHEBI:35923
- 9HOD-S(Z,E): symbol species_11; initial 0; CHEBI:35923
- 9HOD-R(Z,E): symbol species_12; initial 0; CHEBI:35923
- 9HOD-S(E,E): symbol species_13; initial 0; CHEBI:35923
- 9HOD-R(E,E): symbol species_14; initial 0; CHEBI:35923
- nHexanal: symbol species_15; initial 0; PubChem 6184
- 13HOD-S(Z,E): symbol species_7; initial 0; CHEBI:35923
- 13HOD-R(Z,E): symbol species_8; initial 0; CHEBI:35923
- 13HOD-S(E,E): symbol species_9; initial 0; CHEBI:35923

Reactions
1. LOX1: LA => 0.004 9HOD-R(E,E) + 0.014 9HOD-S(E,E) + 0.04 9HOD-R(Z,E) + 0.162 9HOD-S(Z,E) + 0.012 13HOD-R(E,E) + 0.05 13HOD-S(E,E) + 0.144 13HOD-R(Z,E) + 0.574 13HOD-S(Z,E)
   rate = compartment_1 * function_1(species_1, parameter_1, parameter_2)
   GO:0050665
2. LOX2: LA => 0.016 9HOD-R(E,E) + 0.018 9HOD-S(E,E) + 0.026 9HOD-R(Z,E) + 0.127 9HOD-S(Z,E) + 0.015 13HOD-R(E,E) + 0.025 13HOD-S(E,E) + 0.023 13HOD-R(Z,E) + 0.751 13HOD-S(Z,E)
   rate = compartment_1 * function_1(species_1, parameter_3, parameter_4)
   GO:0050665
3. LOX3: LA => 0.097 9HOD-R(E,E) + 0.098 9HOD-S(E,E) + 0.218 9HOD-R(Z,E) + 0.218 9HOD-S(Z,E) + 0.107 13HOD-R(E,E) + 0.136 13HOD-S(E,E) + 0.059 13HOD-R(Z,E) + 0.068 13HOD-S(Z,E)
   rate = compartment_1 * function_1(species_1, parameter_5, parameter_6)
   GO:0050665
4. HPL: 13HOD-S(Z,E) => nHexanal
   rate = compartment_1 * function_1(species_7, parameter_7, parameter_8)
5. HPL(RZE): 13HOD-R(Z,E) => nHexanal
   rate = compartment_1 * function_1(species_8, parameter_7, parameter_9)

Rules and equations
- parameter_9 = 0.135 * parameter_8

Functions
- function_1(substrate, Km, V) = V * substrate / (Km + substrate)

Parameters
parameter_1 (Km(L1)) = 0.49; parameter_2 (Vm(L1)) = 0.00825; parameter_3 (Km(L2)) = 0.49; parameter_4 (Vm(L2)) = 0.039; parameter_5 (Km(L3)) = 0.49; parameter_6 (Vm(L3)) = 0.00255; parameter_7 (Km(HPL)) = 0.05; parameter_8 (Vm(HPL-SZE)) = 0.285